ADP-L-glycero-beta-D-manno-heptose biosynthesis in Ralstonia pickettii (strain 12J)

Class: Nucleotide-sugar biosynthesis

Sub-pathway: ADP-L-glycero-beta-D-manno-heptose from D-glycero-beta-D-manno-heptose 7-phosphate
Step 4 of 4: ADP-L-glycero-D-manno-heptose-6-epimerase, gene hldD (Rpic_0785), UniProt B2U894, EC 5.1.3.20
  ADP-D-glycero-beta-D-manno-heptose = ADP-L-glycero-beta-D-manno-heptose [RHEA:17577]
  Cofactors: NADP(+)
  Evidence for the pathway: by sequence model
